Candidate Homo sapiens genes, from OCR of the figure and alias matching: RRM2, AR, SCAMP1, BMPER, SKP2, DAP, TH, SNCA, MXD1, RGPD6, RGPD1, ZBED6, BCLAF1, VTRNA1-1, CAMSAP2, LANCL2, LINC00339, PNISR, SRM, JMY, ZFYVE16, RANBP2, DCUN1D1, CIRSR, DMTF1, USP34, GCC2, MIR548G, SCARNA3, MSTO2P, FTH1P4, VTRNA2-1, FTH1P3, ALDH7A1, SNORA38, SNORD89, TOP1P1, PA2G4P4, WDR46, PPBP, NIPBL, ITK, RGPD8, RAN
Candidate Mus musculus genes, from OCR of the figure and alias matching: Rrm2, Ar, Scamp1, Bmper, Skp2, Dap, Th, ap, Snca, Mxd1, Zbed6, Bclaf1, Camsap2, Lancl2, Pnisr, Srm, Jmy, Zfyve16, Ranbp2, Dcun1d1, Cirsr, Dmtf1, Usp34, Gcc2, Aldh7a1, Snord89, Wdr46, Ad, Ppbp, Nipbl, Itk, Tme, Ran

Caption: Coexpression network was constructed by WGCNA. (A) The whole coexpression network. Different sizes and colors represented the corresponding RNA types and expression levels. (B) The highest k-score subnetwork was identified. (C) Functional annotation of the subnetwork.
Paper: Huaier Suppresses Breast Cancer Progression via linc00339/miR-4656/CSNK2B Signaling Pathway. Wei Wang, et al. Front Oncol. 2019;9:1195. PMC6857111, F5
Pathway figure: Coexpression network was constructed by WGCNA
